MNXR131255: beta-glucosidase

Reaction: beta-D-glucose + quercetin = quercetin 3,4'-di-O-beta-D-glucoside + H2O
Not balanced or not checked.
Compounds:
- beta-D-glucose (MNXM1364060; chebi:15903), C6H12O6, charge 0, SMILES OC[C@H]1O[C@@H](O)[C@H](O)[C@@H](O)[C@@H]1O
- quercetin (MNXM620; chebi:57694), C15H9O7, charge -1, SMILES O=C1C(O)=C(C2=CC(O)=C(O)C=C2)OC2=C1C(O)=CC([O-])=C2
- quercetin 3,4'-di-O-beta-D-glucoside (MNXM1370966; chebi:131498), C27H30O17, charge 0, SMILES O=C1C(O[C@@H]2O[C@H](CO)[C@@H](O)[C@H](O)[C@H]2O)=C(C2=CC(O)=C(O[C@@H]3O[C@H](CO)[C@@H](O)[C@H](O)[C@H]3O)C=C2)OC2=CC(O)=CC(O)=C12
- H2O (WATER; mnx:WATER), H2O, charge 0, SMILES [H]O[H]
EC numbers: 3.2.1.21 (beta-glucosidase)

The same reaction in each source database:
- SABIO-RK 12353: H2O + Quercetin-3,4'-diglucoside = beta-D-Glucose + Quercetin
